MNXR179020: TRANS-RXNAVI-27596.ce.brachyexp.CPD-3782_CPD-3782

Reaction: PMF [side 1] + alpha-cyclodextrin [side 2] = PMF [side 2] + alpha-cyclodextrin [side 1]
Mass and charge balanced. Transport between compartments.
Compounds:
- PMF (MNXM01; mnx:PMF), H, charge 1, SMILES [H+]
- alpha-cyclodextrin (MNXM740657; chebi:40585), C36H60O30, charge 0, SMILES OC[C@H]1O[C@@H]2O[C@H]3[C@H](O)[C@@H](O)[C@@H](O[C@H]4[C@H](O)[C@@H](O)[C@@H](O[C@H]5[C@H](O)[C@@H](O)[C@@H](O[C@H]6[C@H](O)[C@@H](O)[C@@H](O[C@H]7[C@H](O)[C@@H](O)[C@@H](O[C@H]1[C@H](O)[C@H]2O)O[C@@H]7CO)O[C@@H]6CO)O[C@@H]5CO)O[C@@H]4CO)O[C@@H]3CO

The same reaction in each source database:
- ModelSEED rxn29835 (TRANS-RXNAVI-27596.ce.brachyexp.CPD-3782_CPD-3782): H+ [inside] + a-cyclodextrin [outside] = H+ [outside] + a-cyclodextrin [inside]
